GDP-6-deoxy-D-manno-heptose biosynthesis

Organisms with evidence: Campylobacter jejuni subsp. jejuni 81-176, Campylobacter jejuni subsp. jejuni NCTC 11168 = ATCC 700819
Source: MetaCyc
The source copy stores no step order; order and directions below are inferred from shared metabolites.

Identifier: PWY-7613
Pathway class: GDP-sugar Biosynthesis
Expected taxonomic range: Bacteria

Reaction steps:
1. GDP-D-glycero-α-D-manno-heptose => GDP-6-deoxy-4-keto-D-lyxo-heptose + H2O (EC 4.2.1.-; RXN-16160)
   enzyme: GDP-D-glycero-D-manno-heptose 6-dehydratase, encoded by dmhA (Q8G8E4)
   enzyme: GDP-D-glycero-α-D-manno-heptose 4,6-dehydratase [Campylobacter jejuni subsp. jejuni 81-176], encoded by ddahA (Q29VV7); cofactors: NAD+
2. GDP-6-deoxy-4-keto-D-lyxo-heptose + NAD(P)H + H+ => GDP-6-deoxy-D-manno-heptose + NAD(P)+ (EC 1.1.1.-; RXN-16164)
   enzyme: GDP-6-deoxy-4-keto-D-lyxo-heptose 4-reductase [Campylobacter jejuni subsp. jejuni 81-176], encoded by wcaG81176 (Q5M6Q8)
   enzyme: GDP-6-deoxy-4-keto-D-lyxo-heptose 4-reductase, encoded by dmhB (Q8GJ88)
   enzyme: GDP-6-deoxy-4-keto-D-lyxo-heptose 4-reductase [Campylobacter jejuni], encoded by wcaGNCTC (Cj1427c)

Genes (5): dmhA, ddahA, wcaG81176, dmhB, wcaGNCTC
